A lipid-related gene of Macaca mulatta (LIPID MAPS Proteome Database).

The entry described above is PLA1A, phospholipase A1 member A (Macaca mulatta).